TRNA modification in Acinetobacter baumannii (strain ACICU)

Class: tRNA modification

Member: tRNA-cytidine(32) 2-sulfurtransferase, gene ttcA (ACICU_02900), UniProt B2HXA8, EC 2.8.1.-
  cytidine(32) in tRNA + S-sulfanyl-L-cysteinyl-[cysteine desulfurase] + AH2 + ATP => 2-thiocytidine(32) in tRNA + L-cysteinyl-[cysteine desulfurase] + A + AMP + diphosphate + H(+) [RHEA:57048]
  Cofactors: Mg(2+), [4Fe-4S] cluster
  Location: Cytoplasm
  Evidence for the pathway: by sequence model
